SDP1, Sdp1p (Saccharomyces cerevisiae S288c)

Lipid-related gene in the LIPID MAPS Proteome Database (LMP006836). Gene ID 854693. UniProt P40479.

Synonyms: -
EC Number: 3.1.3.48
Catalytic Activity: Protein tyrosine phosphate + H(2)O = protein tyrosine + phosphate
Catalytic Activity: Protein tyrosine phosphate + H(2)O = protein tyrosine + phosphate. {ECO:0000255 PROSITE-ProRule:PRU10044}.
Function: Mediates dephosphorylation of MAPK substrates such as SLT2, acquiring enhanced catalytic activity under oxidative conditions. {ECO:0000269 PubMed:12220658, ECO:0000269 PubMed:17495930}.
Similarity: Belongs to the protein-tyrosine phosphatase family. Non-receptor class dual specificity subfamily
Similarity: Belongs to the protein-tyrosine phosphatase family. Non-receptor class dual specificity subfamily. {ECO:0000305}.
GO function: MAP kinase tyrosine phosphatase activity (IDA); protein tyrosine/serine/threonine phosphatase activity (IEA)
GO process: inactivation of MAPK activity involved in cell wall organization or biogenesis (IMP); MAPK cascade involved in cell wall organization or biogenesis (IGI); peptidyl-tyrosine dephosphorylation involved in inactivation of protein kinase activity (IDA)
GO component: cytoplasm (IDA); nucleus (IDA)
Domains: Dual specificity phosphatase; Dual specificity phosphatase, catalytic domain; Dual specificity phosphatase, subgroup, catalytic domain; Protein-tyrosine phosphatase, active site; Protein-tyrosine phosphatase-like; Protein-tyrosine/Dual specificity phosphatase